Nicotine pharmacodynamics pathway

Organism: multiple species (generic pathway)
Source: PANTHER Pathway P06587

Outcomes:
- depolarization: regulated by: Na+
- depolarization: regulated by: KCNK3/9
- depolarization: regulated by: Ca2+
- high blood glucose level: regulated by: epinephrine
- increase blood pressure: regulated by: epinephrine
- increase heart rate: regulated by: epinephrine

Steps (the source gives no order; links and order are inferred where one step's product is used by another):

(1) State transition
tyrosine -> DOPA
Location: cytosol
Enzyme or catalyst: TH
Where:
  TH: family of Homo sapiens TH; Macaca mulatta TH; Mus musculus Th; Pan troglodytes TH; Rattus norvegicus Th
Leads to: step 2

(2) Heterodimer association
DOPA [cytosol] + SLC18A2 [synaptic vesicle] -> SCL18A2/DOPA complex [synaptic vesicle]
Where:
  SLC18A2: family of Homo sapiens SLC18A2; Bos taurus SLC18A2; Macaca mulatta SLC18A2; Mus musculus Slc18a2; Pan troglodytes SLC18A2; Rattus norvegicus Slc18a2
  SCL18A2/DOPA complex = complex of DOPA, SLC18A2
Leads to: step 3

(3) Dissociation
SCL18A2/DOPA complex -> DOPA + SLC18A2
Location: synaptic vesicle
Leads to: step 2, step 4

(4) State transition
DOPA -> Dopamine
Location: synaptic vesicle
Enzyme or catalyst: DDC
Where:
  DDC: family of Homo sapiens DDC; Macaca mulatta DDC; Mus musculus Ddc; Pan troglodytes DDC; Rattus norvegicus Ddc
Leads to: step 10

(5) State transition
PPP1R1B -> PPP1R1B {active}
Location: cytosol
Enzyme or catalyst: CDK5
Where:
  PPP1R1B: family of Homo sapiens PPP1R1B; Mus musculus Ppp1r1b
  CDK5: family of Macaca mulatta CDK5
Leads to: step 6

(6) State transition
PRKACA -> PRKACA {active}
Location: cytosol
Enzyme or catalyst: cAMP
Inhibited by: PPP1R1B {active}
Where:
  PRKACA: family of Homo sapiens PRKACA; Bos taurus PRKACA; Canis lupus familiaris PRKACA; Monodelphis domestica PRKACA; Mus musculus Prkaca; Pan troglodytes PRKACA; Rattus norvegicus Prkaca
Leads to: step 7, step 18

(7) State transition
PPP1R1B -> PPP1R1B {active}
Location: cytosol
Enzyme or catalyst: PRKACA {active}
Leads to: step 8

(8) State transition
PPP1CA -> PPP1CA {active}
Location: cytosol
Inhibited by: PPP1R1B {active}
Where:
  PPP1CA: family of Homo sapiens PPP1CA; Bos taurus PPP1CA, PPP1CB, PPP1CC; Branchiostoma floridae LOC118425726; Danio rerio ppp1cab; Mus musculus Ppp1ca; Rattus norvegicus Ppp1ca; Trichoplax adhaerens TRIADDRAFT_30170
Leads to: step 9

(9) State transition
SNARE complex -> SNARE complex {active}
Location: synaptic vesicle
Activators (+): the process depolarization
Inhibited by: PPP1CA {active} [cytosol]
Leads to: step 10

(10) Transport
Dopamine [synaptic vesicle] -> Dopamine
Activators (+): SNARE complex {active} [synaptic vesicle]
Leads to: step 11

(11) Heterodimer association
Dopamine + DRD2 DRD3 DRD4 G-protein complex [cytosol] -> dopamine DRD2 DRD3 DRD4 G-protein complex [cytosol]
Where:
  DRD2 DRD3 DRD4 G-protein complex = complex of GNB, DRD2/ DRD3/ DRD4, GNG, GNAI
  GNB: family of Homo sapiens GNB1; Bos taurus GNB1; Canis lupus familiaris GNB1; Danio rerio gnb1b, gnb1a; Macaca mulatta GNB1; Monodelphis domestica GNB1; Mus musculus Gnb1; Ornithorhynchus anatinus GNB1; Rattus norvegicus Gnb1
  DRD2/ DRD3/ DRD4: family of Homo sapiens DRD2, DRD4; Bos taurus DRD2; Canis lupus familiaris DRD2; Macaca mulatta DRD2; Mus musculus Drd4, Drd3, Drd2; Pan troglodytes DRD3, DRD2; Rattus norvegicus Drd3, Drd4, Drd2
  GNG: family of Homo sapiens GNG2; Bos taurus GNG2; Macaca mulatta GNG2; Mus musculus Gng2; Ornithorhynchus anatinus GNG2; Xenopus tropicalis gng2
  GNAI: family of Homo sapiens GNAI1; Bos taurus GNAI1; Danio rerio gnai1, gnai3; Gallus gallus GNAI1; Monodelphis domestica GNAI1; Mus musculus Gnai1
  dopamine DRD2 DRD3 DRD4 G-protein complex = complex of GNG, DRD2/ DRD3/ DRD4 {active}, GNAI, GNB, Dopamine
Leads to: step 12

(12) State transition
GTP + dopamine DRD2 DRD3 DRD4 G-protein complex -> dopamine DRD2 DRD3 DRD4 complex + Gbeta Ggamma complex + GDP + GNAI {active}
Location: cytosol
Where:
  dopamine DRD2 DRD3 DRD4 complex = complex of Dopamine, DRD2/ DRD3/ DRD4
  Gbeta Ggamma complex = complex of GNB, GNG
Leads to: step 13, step 14, step 16

(13) State transition
GNAI {active} -> P + GNAI
Location: cytosol
Leads to: step 14

(14) Heterodimer association
Gbeta Ggamma complex + GNAI -> GialphaGbetaGgamma complex
Location: cytosol
Where:
  GialphaGbetaGgamma complex = complex of GNB, GNG, GNAI
Leads to: step 15

(15) Heterodimer association
GialphaGbetaGgamma complex + DRD2/ DRD3/ DRD4 -> DRD2 DRD3 DRD4 G-protein complex
Location: cytosol
Leads to: step 11

(16) State transition
ADCY2 -> ADCY2 {active}
Location: cytosol
Inhibited by: GNAI {active}
Where:
  ADCY2: family of Homo sapiens ADCY2; Macaca mulatta ADCY2; Mus musculus Adcy2; Ornithorhynchus anatinus ADCY2
Leads to: step 17

(17) State transition
ATP -> cAMP
Location: cytosol
Enzyme or catalyst: ADCY2 {active}
Leads to: step 6

(18) State transition
KCNK3/9 {active} -> KCNK3/9
Location: cytosol
Activators (+): PRKACA {active}
Where:
  KCNK3/9: family of Homo sapiens KCNK3, KCNK9; Bos taurus KCNK9; Monodelphis domestica KCNK3; Mus musculus Kcnk3; Rattus norvegicus Kcnk3
Leads to: depolarization

(19) State transition
CACNA -> CACNA {active}
Location: cytosol
Activators (+): the process depolarization
Where:
  CACNA: family of Homo sapiens CACNA1G, CACNA1C; Bos taurus CACNA1G; Canis lupus familiaris CACNA1C; Macaca mulatta CACNA1G, CACNA1C; Mus musculus Cacna1g; Pan troglodytes CACNA1C; Rattus norvegicus Cacna1g
Leads to: step 20

(20) Transport
Ca2+ -> Ca2+ [cytosol]
Activators (+): CACNA {active} [cytosol]

(21) Transport
epinephrine [vesicle] -> epinephrine
Activators (+): Ca2+ [cytosol]
Leads to: increase heart rate, high blood glucose level, increase blood pressure

(22) Heterodimer association
CHRNA4/CHRNB2 complex [cytosol] + nicotine -> nicotine/ CHRNA4/CHRNB2 complex [cytosol]
Where:
  CHRNA4/CHRNB2 complex = complex of 2 CHRNA4, 3 CHRNB2
  CHRNA4 (as a complex) = complex of CHRNA4
  CHRNA4: family of Homo sapiens CHRNA4; Macaca mulatta CHRNA4; Pan troglodytes CHRNA4
  CHRNB2 (as a complex) = complex of CHRNB2
  CHRNB2: family of Homo sapiens CHRNB2; Bos taurus CHRNB2; Macaca mulatta CHRNB2; Monodelphis domestica F6QDH4; Mus musculus Chrnb2; Pan troglodytes CHRNB2; Rattus norvegicus Chrnb2
  nicotine/ CHRNA4/CHRNB2 complex = complex of nicotine, CHRNA4/CHRNB2 complex {active}
  CHRNA4/CHRNB2 complex {active} = complex of 2 CHRNA4, 3 CHRNB2

(23) Transport
Na+ -> Na+ [cytosol]
Activators (+): CHRNA4/CHRNB2 complex {active} [cytosol]

(24) Heterodimer association
GRB2 + DRD2/ DRD3/ DRD4 -> DRD3/DRD4-GRB2 complex
Location: cytosol
Where:
  GRB2: family of Danio rerio grb2a; Xenopus tropicalis grb2
  DRD3/DRD4-GRB2 complex = complex of GRB2, DRD2/ DRD3/ DRD4

(25) Transport
K+ [cytosol] -> K+
Activators (+): CHRNA3/CHRNB4 complex {active} [cytosol]
Where:
  CHRNA3/CHRNB4 complex {active} = complex of 2 CHRNA3, 3 CHRNB4
  CHRNA3 (as a complex) = complex of CHRNA3
  CHRNA3: family of Homo sapiens CHRNA3; Bos taurus CHRNA3; Macaca mulatta CHRNA3; Mus musculus Chrna3; Rattus norvegicus Chrna3
  CHRNB4 (as a complex) = complex of CHRNB4
  CHRNB4: family of Homo sapiens CHRNB4; Bos taurus CHRNB4

(26) Transport
K+ [cytosol] -> K+
Activators (+): CHRNA4/CHRNB2 complex {active} [cytosol]

(27) Heterodimer association
EPB41 + DRD2/ DRD3/ DRD4 -> DRD2/DRD3/DRD4 EBP41 complex
Location: cytosol
Where:
  EPB41: family of Homo sapiens EPB41; Mus musculus Epb41; Pan troglodytes EPB41; Rattus norvegicus Epb41
  DRD2/DRD3/DRD4 EBP41 complex = complex of EPB41, DRD2/ DRD3/ DRD4

(28) Heterodimer association
CLIC6 + DRD2/ DRD3/ DRD4 -> DRD2 DRD3 DRD4 CLIC6 complex
Location: cytosol
Where:
  CLIC6: family of Homo sapiens CLIC6; Macaca mulatta CLIC6; Pan troglodytes CLIC6; Rattus norvegicus Clic6
  DRD2 DRD3 DRD4 CLIC6 complex = complex of DRD2/ DRD3/ DRD4, CLIC6

(29) Heterodimer association
CHRNA4/CHRNB2/CHRNA6/CHRNB3 complex [cytosol] + nicotine -> nicotine/CHRNA4/CHRNB2/CHRNA6/CHRNB3 complex [cytosol]
Where:
  CHRNA4/CHRNB2/CHRNA6/CHRNB3 complex = complex of CHRNA4, 2 CHRNB2, CHRNA6, CHRNB3
  CHRNA6: family of Homo sapiens CHRNA6; Macaca mulatta CHRNA6; Pan troglodytes CHRNA6
  CHRNB3: family of Homo sapiens CHRNB3; Bos taurus CHRNB3; Canis lupus familiaris CHRNB3; Mus musculus Chrnb3; Pan troglodytes CHRNB3; Rattus norvegicus Chrnb3
  nicotine/CHRNA4/CHRNB2/CHRNA6/CHRNB3 complex = complex of nicotine, CHRNA4/CHRNB2/CHRNA6/CHRNB3 complex {active}
  CHRNA4/CHRNB2/CHRNA6/CHRNB3 complex {active} = complex of CHRNA4, CHRNA6, CHRNB3, 2 CHRNB2

(30) Transport
Na+ -> Na+ [cytosol]
Activators (+): CHRNA3/CHRNB4 complex {active} [cytosol]

(31) Heterodimer association
FLNA + DRD2/ DRD3/ DRD4 -> DRD2/DRD3-FLNA complex
Location: cytosol
Where:
  FLNA: family of Homo sapiens FLNA; Canis lupus familiaris FLNA; Macaca mulatta FLNA; Mus musculus Flna; Rattus norvegicus Flna
  DRD2/DRD3-FLNA complex = complex of FLNA, DRD2/ DRD3/ DRD4

(32) Heterodimer association
EPB41L2 + DRD2/ DRD3/ DRD4 -> D3/EPB41L2 complex
Location: cytosol
Where:
  EPB41L2: family of Homo sapiens EPB41L2; Macaca mulatta EPB41L2; Mus musculus Epb41l2; Pan troglodytes EPB41L2; Rattus norvegicus Epb41l2
  D3/EPB41L2 complex = complex of EPB41L2, DRD2/ DRD3/ DRD4

(33) Heterodimer association
CHRNA3/CHRNB4 complex [cytosol] + nicotine -> nicotine/ CHRNA3/CHRNB4 complex [cytosol]
Where:
  CHRNA3/CHRNB4 complex = complex of 3 CHRNB4, 2 CHRNA3
  nicotine/ CHRNA3/CHRNB4 complex = complex of nicotine, CHRNA3/CHRNB4 complex {active}

(34) Heterodimer association
EPB41L1 + DRD2/ DRD3/ DRD4 -> DRD2/DRD3 EPB41L1 complex
Location: cytosol
Where:
  EPB41L1: family of Homo sapiens EPB41L1; Bos taurus EPB41L1; Mus musculus Epb41l1; Pan troglodytes EPB41L1; Rattus norvegicus Epb41l1
  DRD2/DRD3 EPB41L1 complex = complex of EPB41L1, DRD2/ DRD3/ DRD4

(35) Heterodimer association
CHRNA4/CHRNB2/CHRNA5 complex [cytosol] + nicotine -> nicotine CHRNA4/CHRNB2/CHRNA5 complex [cytosol]
Where:
  CHRNA4/CHRNB2/CHRNA5 complex = complex of 2 CHRNB2, CHRNA5, CHRNA4
  CHRNA5: family of Homo sapiens CHRNA5; Bos taurus CHRNA5; Macaca mulatta CHRNA5; Monodelphis domestica A0A5F8GVJ8; Mus musculus Chrna5; Pan troglodytes CHRNA5; Rattus norvegicus Chrna5
  nicotine CHRNA4/CHRNB2/CHRNA5 complex = complex of CHRNA4/CHRNB2/CHRNA5 complex {active}, nicotine
  CHRNA4/CHRNB2/CHRNA5 complex {active} = complex of 2 CHRNB2, CHRNA5, CHRNA4

(36) Transport
Ca2+ -> Ca2+ [cytosol]
Activators (+): CHRNA4/CHRNB2/CHRNA6/CHRNB3 complex {active} [cytosol] | CHRNA4/CHRNB2/CHRNA5 complex {active} [cytosol]

(37) Transport
K+ [cytosol] -> K+
Activators (+): KCNK3/9 {active} [cytosol]

Genes (28): ADCY2, CACNA1C, CACNA1G, CHRNA3, CHRNA4, CHRNA5, CHRNA6, CHRNB2, CHRNB3, CHRNB4, CLIC6, DDC, DRD2, DRD4, EPB41, EPB41L1, EPB41L2, FLNA, GNAI1, GNB1, GNG2, KCNK3, KCNK9, PPP1CA, PPP1R1B, PRKACA, SLC18A2, TH